Kir1.1
Class: voltage-gated ion channel
Family: Inwardly rectifying potassium channels (KIR)
Genes: human KCNJ1; mouse Kcnj1; rat Kcnj1

Ligands:
- Endogenous: K+ (activator, activation; pEC50 2.3; rat; PMID 8663367)
- Endogenous: H+ (gating inhibitor, antagonist; pIC50 6.8; rat; PMID 8663367, 7762610, 12547773)
- Ba2+ (channel blocker, antagonist; pIC50 2.3-4.2; rat; PMID 7680431, 8997197)
- Ba2+ (channel blocker, antagonist; human; PMID 7929082)
- Cs+ (channel blocker, antagonist; pIC50 2.9; rat; PMID 8997197)
- MK-7145 (channel blocker, inhibition, selective; pIC50 8.2; human; PMID 27437080)
- MK-8153 (channel blocker, inhibition; pIC50 8.3; human; PMID 34038119)
- Mg2+ (channel blocker; pKi 2.2; rat; PMID 21030597)
- Mg2+ (channel blocker; pKi 2.3; rat; PMID 21030597, 8057249)
- VU591 (channel blocker, inhibition; pKi 6.6; rat; PMID 20926757)
- [125I]tertiapin Y1/K12/Q13 (channel blocker, antagonist; pKd 9.2; rat; PMID 16906771)
- tertiapin-Q (channel blocker, antagonist; pKi 8.7; rat; PMID 10572003)
- tertiapin-Q (channel blocker, antagonist; pKi 8.2-8.9; rat; PMID 16906771, 10572003)
- tertiapin-Q (channel blocker, inhibition; pIC50 8.9; human; PMID 10572003)

Rank order of potency: NH4+ [62pS] > K+ [38. pS] > Tl+ [21pS] > Rb+ [15pS] (Rat)